C1QTNF2: innate immunity interactions
Curated in InnateDB. Organism: Homo sapiens.

- EGR1 interacts with C1QTNF2 (physical association; C1QTNF2 dna). chromatin immunoprecipitation assay, prostate cancer cell line, PMID 19032775